DDX3Y (Homo sapiens): relations recorded in PhosphoSitePlus

DDX3Y has its phosphorylation controlled by AURKB [PMID 18669648, 18691976, 19276368, 19413330, 19415658, 19691289 and 20 more].